# ARPP19
Type: protein
Organism: Homo sapiens
Identifier: P56211
Protein name: cAMP-regulated phosphoprotein 19

Curated causal relations that act on it:
MASTL (Serine/threonine-protein kinase greatwall) up-regulates the activity of ARPP19 by phosphorylation at Ser62 (KGQKYFDsGDYNMAK).
  Evidence (PMID 21164014; in vitro): We identified cyclic adenosine monophosphate–regulated phosphoprotein 19 (Arpp19) and -Endosulfine as two substrates of Gwl that, when phosphorylated by this kinase, associate with and inhibit PP2A, thus promoting mitotic entry.